Organism: Homo sapiens

Regulation collected from pathway and interaction resources:
- AR (Androgen receptor) regulates transcription of [this gene product] [HTRIdb; PMID 20610535]

Intercellular roles and location: intracellular, transmembrane, transmembrane predicted

Target: MTHFD2L
Identifier: Q9H903
Protein name: Bifunctional methylenetetrahydrofolate dehydrogenase/cyclohydrolase 2, mitochondrial